an N-acyl-D-mannosamine (cpd39206) in ModelSEED biochemistry

formula C7H12NO6R, charge 0; SMILES *C(=O)N[C@@H](C=O)[C@H](O)[C@@H](O)[C@@H](O)CO

ChEBI 16062

Formed in:
- an N-acyl-D-glucosamine <=> an N-acyl-D-mannosamine (rxn49247)
Consumed in:
- NAD + an N-acyl-D-mannosamine <=> NADH + H+ + an N-acyl-D-mannosaminolactone (rxn48689)
- ATP + an N-acyl-D-mannosamine <=> ADP + H+ + an N-acyl-D-mannosamine 6-phosphate (rxn49575)